Regulated operon: yczG
Species: Bacillus subtilis 168
Database: DBTBS 4.1

Genes
Genes Synonyms Direction Genome position Function COG ID
yczG
+ 439709..440023 COG0640K

Operon evidence: Northern blotting
Reference: BSORF

Promoters

No Data

Terminator

Terminator sequence Absolute position Position from stop codon Free energy [kcal/mol] Downstream of
ATCAATCCCCTGTAACGGGGATTTTTTTATGTCCGT
     >>>>>      <<<<<
440029..440044
6..21
-10.0
yczG
